BKCA alpha-Cav1.2 channel complex
Organism: Rattus norvegicus
Source: CORUM 5.0

Subunits:
1. Cacna1c
2. Kcnma1